DTTP biosynthesis in Streptococcus mutans serotype c (strain ATCC 700610 / UA159)

Class: Pyrimidine metabolism

Member: Thymidylate synthase, gene thyA (SMU_944), UniProt Q8DUI4, EC 2.1.1.45
  dUMP + (6R)-5,10-methylene-5,6,7,8-tetrahydrofolate = 7,8-dihydrofolate + dTMP [RHEA:12104]
  Location: Cytoplasm
  Evidence for the pathway: by sequence model
